triacylglycerol lipase (Pseudomonas family) (EC 3.1.1.3): catalytic mechanism

Member of the Pseudomonas lipase family, and an alpha-beta hydrolase superfamily member. Also requires calcium for catalysis to occur. Catalyses the hydrolysis of triglycerides.
Reference protein: Triacylglycerol lipase, lip (P0DUB8) of Burkholderia plantarii
Reaction: triglyceride (CHEBI:17855) + water (CHEBI:15377) => diacylglycerol (CHEBI:18900) + fatty acid anion (CHEBI:28868) + hydron (CHEBI:15378)

Mechanism proposal 1 (rating 3 of 3): This protein is a member of the alpha-beta hydrolase superfamily and is known to function via a classical Ser-His-Asp triad mechanism. Here the histidine of the triad activates the serine, which acts as a nucleophile, forming a covalent intermediate, which then collapses to eliminate the first product. Hydrolysis of the enzyme-substrate bond results in the release of the final product and regeneration of the active site.
Step 1. His285 acts as a general base activating the Ser87 hydroxyl group for nucleophilic attack on the carbonyl carbon of the ester bond. The third component of this catalytic triad- Asp263 acts to increase the basicity of the histidine. The oxyanion intermediate formed is stabilized by the amide groups of Gln88 and Leu17. The calcium ion may also play a role in stabilization.
Step 2. The tetrahedral intermediate collapses and diacylglycerol is eliminated.
Step 3. His285 activates water for nucleophilic attack and another oxyanion intermediate is formed.
Step 4. The tetrahedral intermediate collapses and Ser87 is eliminated.
Chemical components: bimolecular nucleophilic addition, intermediate terminated, overall product formed, native state of enzyme regenerated, unimolecular elimination by the conjugate base, overall reactant used, intermediate formation, proton transfer
References: The open conformation of a Pseudomonas lipase (PMID:9032074); doi:10.1002/qsar.200810031

Catalytic residues:
- Leu56 (Leu17 in PDB 1tah chain B, CATH 3.40.50.1820), main-N: electrostatic stabiliser
- Gln127 (Gln88 in PDB 1tah chain B, CATH 3.40.50.1820), main-N: electrostatic stabiliser
- Asp302 (Asp263 in PDB 1tah chain B, CATH 3.40.50.1820): electrostatic stabiliser, increase basicity, modifies pKa
- Val334 (Val295 in PDB 1tah chain B, CATH 3.40.50.1820), main-C: metal ligand
- Gln330 (Gln291 in PDB 1tah chain B, CATH 3.40.50.1820): metal ligand
- Ser126 (Ser87 in PDB 1tah chain B, CATH 3.40.50.1820): covalently attached, nucleofuge, nucleophile, proton acceptor, proton donor
- His324 (His285 in PDB 1tah chain B, CATH 3.40.50.1820): proton acceptor, proton donor
- Asp326 (Asp287 in PDB 1tah chain B, CATH 3.40.50.1820): metal ligand
- Asp280 (Asp241 in PDB 1tah chain B, CATH 3.40.50.1820): metal ligand
